The PTS L-Ascorbate (L-Asc) Family (TC 4.A.7)
=============================================

Transporter Classification Database family. Class 4: Group Translocators; subclass 4.A: Phosphotransfer-driven Group Translocators. Superfamily: PTS-AG Superfamily. 6 transport systems.

4.A.7.1.1  The L-ascorbate transporting and phosphorylating group translocator, SgaTBA or UlaCBA (SgaT = UlaA = YjfS; SgaB = UlaB = YjfT; SgaA = UlaC = PtxA = YjfU) (Hvorup et al., 2003; Zhang et al., 2003). Two conformations of the 3-d structure have been determined at 1.65 and 2.35 Å resolution, respectively (Luo et al., 2015). UlaA (SgaT) forms a homodimer with a novel fold. Each UlaA protomer consists of 11 TMSs arranged into a 'V-motif' domain and a 'core' domain. The V motifs form the interface between the two protomers, and the core-domain residues coordinate vitamin C. Alternating access of the substrate to the two sides of the cell membrane may be achieved through rigid-body rotation of the core relative to the V motif (Luo et al., 2015; Zhang et al., 2003). This structure does not resemble the ChbC structure (TC# 4.A.3.2.8).
Example: L-ascorbate (L-Asc) IIC-IIB-IIA complex of E. coli IIC (SgaT) IIB (SgaB) IIA (SgaA) [Bacteria]
Substrates: L-ascorbate
Proteins: ulaA (P39301) - Ascorbate-specific PTS system EIIC component - Escherichia coli (strain K12) - 11 TMS - Cell inner membrane / Multi-pass membrane protein; ulaC (P69820) - Ascorbate-specific PTS system EIIA component - Escherichia coli (strain K12) - Cytoplasm; ulaB (P69822) - Ascorbate-specific PTS system EIIB component - Escherichia coli (strain K12) - Cytoplasm
Structures: 4RP8, 4RP9
PMIDs: 7610040, 9278503, 16738553, 12374842, 12644495, 14996803, 15919996
Pfam: PF03611, PF02302, PF00359

4.A.7.1.2  Virulence-associate PTS, VpeABC (substrate unknown). Essential for virulence and normal colonization of the kidney and intestine by uropathogneic E. coli (UPEC) (Martinez-Jéhanne et al. 2012).
Example: VpeABC of E. coli AL511 [Proteobacteria]
Proteins: B7LDS1 - Putative PTS system, specific IIA component - Escherichia coli (strain 55989 / EAEC); B7LDS2 - Putative PTS system, specific IIB component - Escherichia coli (strain 55989 / EAEC); B7LDR9 - Putative PTS system, Specific IIC component - Escherichia coli (strain 55989 / EAEC) - 13 TMS

4.A.7.1.3  Putative Enzyme IIC specific for ascorbate of 410 aas
Example: IICasc of Clostridium carboxidivorans [Firmicutes]
Substrates: L-ascorbate
Protein: C6PWG8 - Ascorbate-specific PTS system enzyme IIC - Clostridium carboxidivorans P7 - 13 TMS

4.A.7.1.4  Uncharacterized protein of 420 aas; possibly a IIC or IICB PTS protein (based on homology); SgaT/UlaA
Example: UlaA/SgaT of Klebsiella pneumoniae [Proteobacteria]
Protein: C8TA54 - Putative sugar-specific permease, SgaT/UlaA - Klebsiella pneumoniae subsp. rhinoscleromatis ATCC 13884 - 11 TMS

4.A.7.1.5  Uncharacterized protein of 424 aas and 12 TMSs
Example: UP of Turicibacter sanguinis [Firmicutes]
Protein: D4W7H5 - Putative membrane protein - Turicibacter sanguinis PC909 - 12 TMS

4.A.7.1.6  The PTS ascorbate transporter subunits IIBC (596 aas and 11 TMSs) and IIA (155 aas).The 3-d structure has been determined at high resolution of the inward open configuration, showing that ascorbate translocation can be achieved by a rigid-body movement of the substrate-binding core domain relative to the V motif domain, which brings along the transmembrane helices TM2 and TM7 of the V motif domain to undergo a winding at the pivotal positions (Luo et al. 2018). This completes the picture of the transport cycle of the ascorbate superfamily of membrane-spanning EIIC components of the PTS.
Example: Ascorbate transporter of Pasteurella multocida
Substrates: L-ascorbate
Proteins: PNQ00486 - PNQ00486.1 PTS ascorbate transporter subunit IIBC - Pasteurella multocida - 11 TMS; ESQ71096.1 - PTS ascorbate transporter subunit IIA - Pasteurella multocida subsp. multocida P1062